Schematic representation of the neurotransmitters involved in LOS smooth muscle contraction
Regulation of basal tone, relaxation and contraction of the lower oesophageal sphincter. Relevance to drug discovery for oesophageal disorders. R Farré, et al. Br J Pharmacol. 2008 Mar;153(5):858-869. PMC2267263, F2

Schematic representation of the neurotransmitters involved in LOS smooth muscle contraction. ACh and tachykinins (substance P, neurokinin A and B) released by nerve varicosities induce LOS contraction by activation of M3 and NK2 receptors respectively. Nitric oxide (NO) can also participate in the LOS contraction by a cGMP pathway. LOS, lower oesophageal sphincter.

Candidate Homo sapiens genes, from OCR of the figure and alias matching: TAC3, FGFR3, GC
